RAB1B: innate immunity interactions
Curated in InnateDB. Organism: Homo sapiens.

- MAVS interacts with RAB1B (physical association). anti tag coimmunoprecipitation, epithelial cell, hepatoma cell line, PMID 25734423